Organism: Arabidopsis thaliana
Source: AraCyc PMN 17

Steps:
1. GTP + H2O => H+ + formate + 7,8-dihydroneopterin 3'-triphosphate (EC 3.5.4.16)
   enzyme: GTP cyclohydrolase I, encoded by AT3G07270.1
2. 7,8-dihydroneopterin 3'-triphosphate + H2O => H+ + 7,8-dihydroneopterin 3'-phosphate + pyrophosphate (EC 3.6.1.67)
   enzyme: dihydroneopterin triphosphate pyrophosphohydrolase, encoded by AT1G68760; evidence: PMID 17804481, 12399474. Note: NUDX1 is a member of the nudix (NUcleotide DIphosphates linked to some moiety X) family of hydrolases. Although it was originally thought to act as an NADH pyrophosphatase based on assays performed in the presence of 5 mM Mn2+, subsequent analyses executed in the presence of Mg2+ indicate that in vivo this enzyme is may be bi-functional and active against 8-oxo-(d)GTP and dihydroneopterin triphosphate [PMID 15878881, 17804481, 15611104]. 8-oxo-(d)GTP can be formed spontaneously in the cell by reactive oxygen species. It can then be mis-incorporated into DNA or RNA and cause errors in DNA replication and transcription. Organisms, from bacteria to humans, therefore have enzymes like NUDX1 that can cleave the diphosphate group from these oxidized nucleotides and prevent them from being added to nascent DNA and RNA strands [PMID 17804481]. NUDX1 also has similarity to a bacterial enzyme involved in folate synthase that acts on DHNTP. NUDX1 can catalyze the formation of DHNP from this compound, but kinetic analyses of the enzyme demonstrate that it prefers 8-oxo-(d)GTP and other nucleoside triphosphates to NUDX1 may form a dimer under native conditions [PMID 12399474]. It has a kcat / Km of 1.0 x 10^4 s^-1 M^-1 [PMID 12399474].
3. 7,8-dihydroneopterin 3'-phosphate + H2O => D-erythro-7,8-dihydroneopterin + phosphate (EC 3.6.1)
   no enzyme is linked to this step in the database
4. D-erythro-7,8-dihydroneopterin => glycolaldehyde + 6-(hydroxymethyl)-7,8-dihydropterin (EC 4.1.2.25)
   enzyme: dihydroneopterin aldolase, encoded by AT5G62980, AT3G21730
5. 6-(hydroxymethyl)-7,8-dihydropterin + ATP => H+ + (7,8-dihydropterin-6-yl)methyl pyrophosphate + AMP (EC 2.7.6.3)
   enzyme: hydroxymethyldihydropterin pyrophosphokinase/ dihydropteroate synthase, encoded by HPPK/DHPS2 (AT1G69190); inhibited by sulfanilamide; located in cytosol; evidence: PMID 17289662. Note: The cDNA encoding a cytosolic form of the bifunctional hydroxymethyldihydropterin pyrophosphokinase/ dihydropteroate synthase (HPPK/DHPS) has been identified and characterized in Arabidopsis thaliana. The enzyme catalyzes two consecutive steps in the tetrahydrofolate biosynthetic pathway, i.e. the diphosphorylation of dihyropterin (HPPK activity) and the following incorporation of p-aminobenzoate (pABA) to finally form dihydropteroate (DHPS avtivity). The molecular function was confirmed by two lines of evidence, first the functional complementation of a yeast mutant and second by characterizing the recombinant protein expressed in and obtained from E. coli. This enzyme is located at a branchpoint of the tetrahydrofolate biosynthesis, therefore considered to have regulating impact on the pathway. The exclusive expression of the enzyme in the developing inflorescence indicates a function in sustaining the high rate of DNA synthesis during this process to boost folate supplies. In addition, a function related to oxidative stress has been proposed due to the decreased germination rate in the corresponding knock-out mutant seed during development. However, the in vivo function of the enzyme remains elusive as its mitochondrial counterpart (mitHPPK/DHPS - At4g3000) is considered to be sufficient to contribute to the folate biosynthesis. Therefore, the cytHPPK/DHPS is considered a unique feature in Arabidopsis probably created by a relatively recent gene duplication [PMID 17289662].
   enzyme: 2-amino-4-hydroxy-6-hydroxymethyldihydropteridine diphosphokinase, encoded by AT2G19180, AT4G30000
6. chorismate + L-glutamine => 4-amino-4-deoxychorismate + L-glutamate (EC 2.6.1.85)
   enzyme: aminodeoxychorismate synthase, encoded by ADCS (AT2G28880); evidence: PMID 14745019. Note: The protein sequence of the pABA synthase (PabA and PabB subunits) of E. coli was used to isolate the cDNA encoding the aminodeoxychorismate synthase (ADCS) in Arabidopsis thaliana. The enzyme was recombinant expressed in E. coli demonstrating the formation of 4-amino-4-deoxychorismate. Furthermore, the functional complementation of an E. coli double mutant and a yeast pABA synthase deletant confirmed that the cDNA indeed encoded for a functional enzyme. The recombinant protein overexpressed in E. coli showed no ADC lyase activity indicating that the second step towards pABA must be catalyzed by a different enzyme in plants. The monomeric protein is bipartite containing tandem domains homologous to the PabA and PabB subunits of the E. coli enzyme. No feedback inhibition of the enzyme was observed for neither pABA or folate which is in contrast to a closely related enzyme, anthranilate synthase [PMID 14745019].
7. 4-amino-4-deoxychorismate => H+ + 4-aminobenzoate + pyruvate (EC 4.1.3.38)
   enzyme: aminodeoxychorismate lyase, encoded by ADCL (AT5G57850); located in chloroplast; evidence: PMID 15500462, 14745019, 20851095. Note: The protein sequence of aminodeoxychorismate lyase (ADCL) of E. coli (PabC) was used to locate cognate ESTs and isolate the cDNA encoding the ADCL in Arabidopsis thaliana. The functional complementation of an E. coli mutant lacking ADC lyase activity confirmed that the cDNA indeed encoded for a functional enzyme [PMID 15500462]. The complemented enzyme was recombinant expressed in E. coli bearing the ADC synthase gene [PMID 14745019] demonstrating in this coupled assay the formation of p-aminobenzoate (pABA). The dimeric protein was not inhibited by physiological concentrations of folates, pABA, or pABAglucose ester. The plastidal subcellular localization was confirmed by import assays in isolated pea chloroplasts fusing the Arabidopsis ADCL cDNA to the green fluorescent protein (GFP) [PMID 15500462]. The function of this protein and the interaction of its two domains has been further characterized in vitro using recombinant proteins expressed in E.coli [PMID 20851095].
   enzyme: aminodeoxychorismate lyase, encoded by AT3G54970
8. (7,8-dihydropterin-6-yl)methyl pyrophosphate + 4-aminobenzoate => 7,8-dihydropteroate + pyrophosphate (EC 2.5.1.15)
   enzyme: hydroxymethyldihydropterin pyrophosphokinase/ dihydropteroate synthase, encoded by HPPK/DHPS2 (AT1G69190); inhibited by sulfanilamide; located in cytosol; evidence: PMID 17289662. Note: The cDNA encoding a cytosolic form of the bifunctional hydroxymethyldihydropterin pyrophosphokinase/ dihydropteroate synthase (HPPK/DHPS) has been identified and characterized in Arabidopsis thaliana. The enzyme catalyzes two consecutive steps in the tetrahydrofolate biosynthetic pathway, i.e. the diphosphorylation of dihyropterin (HPPK activity) and the following incorporation of p-aminobenzoate (pABA) to finally form dihydropteroate (DHPS avtivity). The molecular function was confirmed by two lines of evidence, first the functional complementation of a yeast mutant and second by characterizing the recombinant protein expressed in and obtained from E. coli. This enzyme is located at a branchpoint of the tetrahydrofolate biosynthesis, therefore considered to have regulating impact on the pathway. The exclusive expression of the enzyme in the developing inflorescence indicates a function in sustaining the high rate of DNA synthesis during this process to boost folate supplies. In addition, a function related to oxidative stress has been proposed due to the decreased germination rate in the corresponding knock-out mutant seed during development. However, the in vivo function of the enzyme remains elusive as its mitochondrial counterpart (mitHPPK/DHPS - At4g3000) is considered to be sufficient to contribute to the folate biosynthesis. Therefore, the cytHPPK/DHPS is considered a unique feature in Arabidopsis probably created by a relatively recent gene duplication [PMID 17289662].
   enzyme: dihydropteroate synthase, encoded by AT2G19180, AT4G30000
   follows step 5
9. L-glutamate + 7,8-dihydropteroate + ATP => H+ + 7,8-dihydrofolate monoglutamate + phosphate + ADP (EC 6.3.2.12)
   enzyme: dihydrofolate synthetase, encoded by DFA (AT5G41480); located in mitochondrial matrix; evidence: PMID 11752472. Note: The Arabidopsis genome was searched for sequences similar to dihydrofolate synthetase/folylpolyglutamate synthetase (DHFS/FPGS) signatures and four cDNA's were retrieved. The molecular functions of the cDNA's were tested by functional complementing mutant yeasts defect in either DHFS or FPGS activity. Protein extracts from the complemented yeast were used to confirm the specific function of the enzyme in vitro. One of the cDNA's, named AtDFA (At5g41480), encoded for the dihydrofolate synthetase (DHFS) in Arabidopsis thaliana catalyzing the conversion from 7,8-dihydropteroate to 7,8-dihydrofolate but did not exhibit any folypolylglutamate synthase activity [PMID 11752472]. The mitochondrial location of the enzymes marks this compartment as the only one with a complete set of all enzymes involved in folate biosynthesis.
10. a 7,8-dihydrofolate + NADPH + H+ => a tetrahydrofolate + NADP+ (EC 1.5.1.3)
   enzyme: Bifunctional dihydrofolate reductase-thymidylate synthase 2, encoded by AT4G34570
   enzyme: dihydrofolate reductase, encoded by AT2G21550, AT4G24380, AT2G16370
11. a tetrahydrofolate + L-glutamate + ATP => a tetrahydrofolate + ADP + phosphate (EC 6.3.2.17)
   enzyme: folylpolyglutamate synthetase, encoded by AT3G55630; located in cytosol; evidence: PMID 11752472. Note: The Arabidopsis genome was searched for sequences similar to dihydrofolate synthetase/folylpolyglutamate synthetase (DHFS/FPGS) signatures and four cDNA's were retrieved. The molecular functions of the cDNA's were tested by functional complementing mutant yeasts defect in either DHFS or FPGS activity. Protein extracts from the complemented yeast were used to confirm the specific function of the enzyme in vitro. Three cDNA's encoded for folylpolyglutamate synthetase activity (FPGS) but did not exhibit any dihydrofolate synthetase activity (DHFS). Interestingly, in contrast to any other FPGS analyzed in other organisms, Arabidopsis has a set of FPGS's, which not only have different subcellular locations but are encoded by three different genes. One of them, named AtDFD (At3g55630), encoded for the FPGS located in the cytosol catalyzing the addition of glutamyl residues to the different tetrafolate derivatives. The fact that each compartment of the cell possesses its own, probably transcriptional regulated FPGS supports the view that the unconjugated form of tetrahydrofolate (THF) may represent the transport form of THF which has to be distributed between mitochondria (origin of THF), cytosol and chloroplasts. The FPGS in generating the polyglutamylated isoforms prevent the transport of those different derivatives and process their cell-compartment-dependent biosynthesis [PMID 11752472].
   enzyme: dihydrofolate synthetase, encoded by DFA (AT5G41480); located in mitochondrial matrix; evidence: PMID 11752472. Note: The Arabidopsis genome was searched for sequences similar to dihydrofolate synthetase/folylpolyglutamate synthetase (DHFS/FPGS) signatures and four cDNA's were retrieved. The molecular functions of the cDNA's were tested by functional complementing mutant yeasts defect in either DHFS or FPGS activity. Protein extracts from the complemented yeast were used to confirm the specific function of the enzyme in vitro. One of the cDNA's, named AtDFA (At5g41480), encoded for the dihydrofolate synthetase (DHFS) in Arabidopsis thaliana catalyzing the conversion from 7,8-dihydropteroate to 7,8-dihydrofolate but did not exhibit any folypolylglutamate synthase activity [PMID 11752472]. The mitochondrial location of the enzymes marks this compartment as the only one with a complete set of all enzymes involved in folate biosynthesis.
   enzyme: folylpolyglutamate synthetase, encoded by AT3G10160; located in mitochondrial matrix; evidence: PMID 11752472. Note: The Arabidopsis genome was searched for sequences similar to dihydrofolate synthetase/folylpolyglutamate synthetase (DHFS/FPGS) signatures and four cDNA's were retrieved. The molecular functions of the cDNA's were tested by functional complementing mutant yeasts defect in either DHFS or FPGS activity. Protein extracts from the complemented yeast were used to confirm the specific function of the enzyme in vitro. Three cDNA's encoded for folylpolyglutamate synthetase activity (FPGS) but did not exhibit any dihydrofolate synthetase activity (DHFS). Interestingly, in contrast to any other FPGS analyzed in other organisms, Arabidopsis has a set of FPGS's, which not only have different subcellular locations but are encoded by three different genes. One of them, named AtDFC (At3g10160), encoded for the FPGS located in the matrix of mitochondria catalyzing the addition of glutamyl residues to the different tetrafolate derivatives. The fact that each compartment of the cell possesses its own, probably transcriptional regulated FPGS supports the view that the unconjugated form of tetrahydrofolate (THF) may represent the transport form of THF which has to be distributed between mitochondria (origin of THF), cytosol and chloroplasts. The FPGS in generating the polyglutamylated isoforms prevent the transport of those different derivatives and process their cell-compartment-dependent biosynthesis [PMID 11752472].
   enzyme: folylpolyglutamate synthetase, encoded by AT5G05980; located in chloroplast stroma; evidence: PMID 11752472. Note: The Arabidopsis genome was searched for sequences similar to dihydrofolate synthetase/folylpolyglutamate synthetase (DHFS/FPGS) signatures and four cDNA's were retrieved. The molecular functions of the cDNA's were tested by functional complementing mutant yeasts defect in either DHFS or FPGS activity. Protein extracts from the complemented yeast were used to confirm the specific function of the enzyme in vitro. Three cDNA's encoded for folylpolyglutamate synthetase activity (FPGS) but did not exhibit any dihydrofolate synthetase activity (DHFS). Interestingly, in contrast to any other FPGS analyzed in other organisms, Arabidopsis has a set of FPGS's, which not only have different subcellular locations but are encoded by three different genes. One of them, named AtDFB (At5g05980), encoded for the FPGS located in the stroma of chloroplasts catalyzing the addition of glutamyl residues to the different tetrafolate derivatives. The fact that each compartment of the cell possesses its own, probably transcriptional regulated FPGS supports the view that the unconjugated form of tetrahydrofolate (THF) may represent the transport form of THF which has to be distributed between mitochondria (origin of THF), cytosol and chloroplasts. The FPGS in generating the polyglutamylated isoforms prevent the transport of those different derivatives and process their cell-compartment-dependent biosynthesis [PMID 11752472].
12. 5,6,7,8-tetrahydrofolate + L-glutamate + ATP => 2 H+ + THF-L-glutamate + ADP + phosphate (EC 6.3.2.17)
   enzyme: tetrahydrofolate folylpolyglutamate synthase, encoded by AT3G55630; activated by 5-methyltetrahydropteroyl mono-L-glutamate (allosteric), (6S)-5-formyl-tetrahydrofolate mono-L-glutamate (allosteric), 5,10-methylenetetrahydropteroyl mono-L-glutamate (allosteric); located in cytosol; evidence: PMID 11752472. Note: The Arabidopsis genome was searched for sequences similar to dihydrofolate synthetase/folylpolyglutamate synthetase (DHFS/FPGS) signatures and four cDNA's were retrieved. The molecular functions of the cDNA's were tested by functional complementing mutant yeasts defect in either DHFS or FPGS activity. Protein extracts from the complemented yeast were used to confirm the specific function of the enzyme in vitro. Three cDNA's encoded for folylpolyglutamate synthetase activity (FPGS) but did not exhibit any dihydrofolate synthetase activity (DHFS). Interestingly, in contrast to any other FPGS analyzed in other organisms, Arabidopsis has a set of FPGS's, which not only have different subcellular locations but are encoded by three different genes. One of them, named AtDFD (At3g55630), encoded for the FPGS located in the cytosol catalyzing the addition of glutamyl residues to the different tetrafolate derivatives. The fact that each compartment of the cell possesses its own, probably transcriptional regulated FPGS supports the view that the unconjugated form of tetrahydrofolate (THF) may represent the transport form of THF which has to be distributed between mitochondria (origin of THF), cytosol and chloroplasts. The FPGS in generating the polyglutamylated isoforms prevent the transport of those different derivatives and process their cell-compartment-dependent biosynthesis [PMID 11752472].
   enzyme: tetrahydrofolate folylpolyglutamate synthetase, encoded by AT3G10160; located in mitochondrial matrix; evidence: PMID 11752472. Note: The Arabidopsis genome was searched for sequences similar to dihydrofolate synthetase/folylpolyglutamate synthetase (DHFS/FPGS) signatures and four cDNA's were retrieved. The molecular functions of the cDNA's were tested by functional complementing mutant yeasts defect in either DHFS or FPGS activity. Protein extracts from the complemented yeast were used to confirm the specific function of the enzyme in vitro. Three cDNA's encoded for folylpolyglutamate synthetase activity (FPGS) but did not exhibit any dihydrofolate synthetase activity (DHFS). Interestingly, in contrast to any other FPGS analyzed in other organisms, Arabidopsis has a set of FPGS's, which not only have different subcellular locations but are encoded by three different genes. One of them, named AtDFC (At3g10160), encoded for the FPGS located in the matrix of mitochondria catalyzing the addition of glutamyl residues to the different tetrafolate derivatives. The fact that each compartment of the cell possesses its own, probably transcriptional regulated FPGS supports the view that the unconjugated form of tetrahydrofolate (THF) may represent the transport form of THF which has to be distributed between mitochondria (origin of THF), cytosol and chloroplasts. The FPGS in generating the polyglutamylated isoforms prevent the transport of those different derivatives and process their cell-compartment-dependent biosynthesis [PMID 11752472].
   enzyme: tetrahydrofolate folylpolyglutamate synthase, encoded by AT5G05980; activated by 5-methyltetrahydropteroyl mono-L-glutamate (allosteric), (6S)-5-formyl-tetrahydrofolate mono-L-glutamate (allosteric), 5,10-methylenetetrahydropteroyl mono-L-glutamate (allosteric); located in chloroplast stroma; evidence: PMID 11752472. Note: The Arabidopsis genome was searched for sequences similar to dihydrofolate synthetase/folylpolyglutamate synthetase (DHFS/FPGS) signatures and four cDNA's were retrieved. The molecular functions of the cDNA's were tested by functional complementing mutant yeasts defect in either DHFS or FPGS activity. Protein extracts from the complemented yeast were used to confirm the specific function of the enzyme in vitro. Three cDNA's encoded for folylpolyglutamate synthetase activity (FPGS) but did not exhibit any dihydrofolate synthetase activity (DHFS). Interestingly, in contrast to any other FPGS analyzed in other organisms, Arabidopsis has a set of FPGS's, which not only have different subcellular locations but are encoded by three different genes. One of them, named AtDFB (At5g05980), encoded for the FPGS located in the stroma of chloroplasts catalyzing the addition of glutamyl residues to the different tetrafolate derivatives. The fact that each compartment of the cell possesses its own, probably transcriptional regulated FPGS supports the view that the unconjugated form of tetrahydrofolate (THF) may represent the transport form of THF which has to be distributed between mitochondria (origin of THF), cytosol and chloroplasts. The FPGS in generating the polyglutamylated isoforms prevent the transport of those different derivatives and process their cell-compartment-dependent biosynthesis [PMID 11752472].
   follows step 10
13. UDP-α-D-glucose + 4-aminobenzoate => p-aminobenzoate-β-D-glucopyranosyl ester + UDP
   no enzyme is linked to this step in the database
   follows step 7
14. a 5,10-methenyltetrahydrofolate + H2O <=> a 10-formyltetrahydrofolate + H+ (EC 3.5.4.9)
   enzyme: methenyltetrahydrofolate cyclohydrolase, encoded by AT3G12290, AT4G00620, AT4G00600, AT2G38660
15. a 10-formyltetrahydrofolate + ADP + phosphate <=> a tetrahydrofolate + ATP + formate (EC 6.3.4.3)
   enzyme: formate--tetrahydrofolate ligase, encoded by AT2G12200, AT2G12280
   enzyme: formate-tetrahydrofolate ligase, encoded by AT1G50480; evidence: PMID 1644815, 12668769. Note: The spinach 10-formyl-THF synthetase sequence [PMID 1644815] was used to screen the Arabidopsis dbEST to select an N-terminal sequence homolog to the spinach sequence. Finally a cDNA was isolated containing an amino acid sequence conserved in other 10-formyl-THF synthetases. Unlike in other eukaryotes, where a trifunctional enzyme (C1-THF-synthase) converts 10-formyl-THF to 5,10-methylene-THF, plants have been shown to possess a monofunctional 10-formyl-THF synthetase. Furthermore, it has been demonstrated that the C1-THF synthase/SHMT pathway (which includes the 10-formyl-THF synthetase) in Arabidopsis can compensate for deficiency of serine when the primary glycine decarboxylase complex/serine hydroxymethyltransferase (GDC/SHMT) pathway is disturbed [PMID 12668769]. The 10-formyl-THF synthetase isolated from pea exhibited a strong preference for polyglutamylated substrates. The affinity increased significantly from mono (Km = 40 uM) to pentaglutamylated THF (Km = 3 uM).
   enzyme: 10-formyltetrahydrofolate synthetase, encoded by AT1G50480; evidence: PMID 1644815, 12668769. Note: The spinach 10-formyl-THF synthetase sequence [PMID 1644815] was used to screen the Arabidopsis dbEST to select an N-terminal sequence homolog to the spinach sequence. Finally a cDNA was isolated containing an amino acid sequence conserved in other 10-formyl-THF synthetases. Unlike in other eukaryotes, where a trifunctional enzyme (C1-THF-synthase) converts 10-formyl-THF to 5,10-methylene-THF, plants have been shown to possess a monofunctional 10-formyl-THF synthetase. Furthermore, it has been demonstrated that the C1-THF synthase/SHMT pathway (which includes the 10-formyl-THF synthetase) in Arabidopsis can compensate for deficiency of serine when the primary glycine decarboxylase complex/serine hydroxymethyltransferase (GDC/SHMT) pathway is disturbed [PMID 12668769]. The 10-formyl-THF synthetase isolated from pea exhibited a strong preference for polyglutamylated substrates. The affinity increased significantly from mono (Km = 40 uM) to pentaglutamylated THF (Km = 3 uM).

Genes (26): AT3G07270, NUDX1, FOLB2, FOLB3, AT1G69190, AT2G19180, AT4G30000, emb1997, ADCL, AT3G54970, GLA1, THY-2, AT2G21550, AT4G24380, THY-1, DFD, DFC, DFB, AT3G12290, EMB3127, AT4G00600, AT2G38660, AT2G12200, THFS, AT2G12280, FOLB1

Pathway name: tetrahydrofolate biosynthesis II

Identifier: PWY-3742
Pathway class: Folate Biosynthesis
References: PMID 9190084, 10785666, 11960743, 12644692, 11337394, 14745019, 15500462, 1916088, 15107504, 12668665, 11752472, 8912628, 15165863

Summary:
General information: Tetrahydrofolate (vitamin B9) and its derivatives, commonly termed folates, are vital cofactors for enzymes mediating one-carbon-transfer reactions [PMID 9190084] [PMID 10785666]. Folates are involved in a wide range of key metabolic functions including the biosynthesis of methionine, purines, thymidylate and panthotenate. In plants folates are also involved in photorespiration, amino acid metabolism and chloroplastic protein biosynthesis [PMID 11960743] [PMID 12644692]. The fluxes through C1 pathways mediated by folates are especially high for methylated compounds such as the secondary metabolites lignin, alkaloids and betaines and for primary metabolites such as choline, pectine and chlorophyll [PMID 11337394]. Although the biosynthetic steps in microbial folate biosynthesis essentially mirror the plant variant several differences are noteworthy. In contrast to the bacteria pathway (superpathway of tetrahydrofolate biosynthesis and salvage) which predominantly takes place in the cytosol, the plant variant of tetrahydrofolate biosynthesis is split between three subcellular compartments [PMID 11960743]. Several plant enzymes involved in the tetrahydrofolate biosynthesis differ from their microbial counterparts with regard to functionality, regulation and composition [PMID 9190084] [PMID 14745019] [PMID 15500462]. Plants prefer the polyglutamylated forms of folates (compare folate polyglutamylation, folate polyglutamylation II) since the turnover rate of those compounds is markedly increased [PMID 9190084] and meets the high demands for folates as observed in plants [PMID 11960743]. In addition the conjugated forms of folate facilitate the retention of the vitamin within the cell and its subcellular compartments [PMID 1916088]. Bacteria, fungi, and plants synthesize folates de novo, but humans are unable to synthesize folate and need a dietary supply. Lack of folate is the most serious vitamin deficiency decease for humans and results in reduced DNA synthesis and cell division rate. Folates are, to a varying degree, all unstable, due to the oxidative cleavage into pteridine and pPABA glutamate maoities which is additionally promoted by light. The high demand for folate in fundamental metabolic processes and their chemical susceptibility to oxygen and light may be part of the difficulties to prevent folate deficiency even in highly developed countries and has aroused intensive research to genetically engineer the folate biosynthetic pathway. Special information: Folates are tripartite molecules and are made up of pterin, p-aminobenzoate (pABA) and glutamate moieties. In plants the pterin moiety is formed from GTP in the cytosol, which couples to pABA (synthesized in plastids) in mitochondria followed by subsequent glutamylation and reduction steps which may take place in cytosol, mitochondria and plastids [PMID 11960743] [PMID 11752472]. The one-carbon units are either attached to the N-5 of the pterin moiety, to the N-10 of the pAPA moiety or are brigded in between those two (e.g. 5,10-methenyl or methylene-THF). Increased efforts in research to unravel the plant folate biosynthesis have recently resulted in the cloning of the missing plant enzymes - aminodeoxychorismate synthase (ADCS) [PMID 14745019], aminodeoxychorismate lyase (ADC lyase) [PMID 15500462] and dihydroneopterin aldolase (DHN aldolase) [PMID 15107504] [PMID 15165863]completing the enzymatic steps in folate biosynthesis. In the pABA branch a reaction unique to plants has been identified, which reversibly converts pABA to its glucose ester by a cytosolic glucosyltransferase. It has been shown that most of the pAPA in plants exists as glucose ester. Although the physiological function of this reaction remains to be elucidated the glucose ester was proposed to be involved in storage and transportation processes of pAPA [PMID 12668665]. The complete set of folate enzymes is only present in mitochondria. However, the recent discovery that folylpolyglutamate synthases are present in cytosol, mitochondria and plastids with each of them encoded by a different gene in Arabidopsis thaliana [PMID 11752472] points to the fact that at least parts of the pathway can be carried out independently in those compartments. Interestingly, the enzyme hydrolyzing the polyglutamylated folates (γ-glutamyl hydrolase) has been found to be an extracellular enzyme in plants [PMID 8912628]. Consequently, the transport and exact conversion of folates and their derivatives within the different cell compartments and their regulation pattern remains to be clarified before successfully attempting the endeavor to genetically engineer this pathway.
